Pathway figure: Biosynthetic pathway of CPT from DMAPP to strictosidine and from strictosidine to CPT in C
Paper: Pyrosequencing of the Camptotheca acuminata transcriptome reveals putative genes involved in camptothecin biosynthesis and transport. Yongzhen Sun, et al. BMC Genomics. 2011;12:533-533. PMC3229617, Figure 1

Caption: Biosynthetic pathway of CPT from DMAPP to strictosidine and from strictosidine to CPT in C. acuminata. (A) The upstream pathway for the synthesis of backbone strictosidine. (B) The proposed branch pathway of CPT biosynthesis (steps after strictosidine synthesis). TSB: β-subunit of tryptophan synthase; TDC: tryptophan decarboxylase; G10H: geraniol-10-hydroxylase; SCS: secologanin synthase; STR: strictosidine synthase; 10-HGO: 10-hydroxy geraniol oxidoreductase. PGD: putative strictosidine β-D-glucosidase. The arrow with the dotted shaft represents the step that was presumed in the study to be catalyzed by a CYP450.
